Curated chemical-gene interactions, Comparative Toxicogenomics Database
Organism: Gallus gallus

The compound results in increased expression of mRNA:
- CYP1A4 (PMID 26894911)

Compound: allyl 2,4,6-tribromophenyl ether (MeSH C000610085)
